Drug: Alisma rhizome (JP18)
KEGG drug D06759
Also called: Powdered alisma rhizome (JP18); Alisma rhizome (TN)

[Properties]
Source: Alisma orientale
Component: Starch, Amino acid, Lecithin, Choline, Nupharidine, Alisol A, Alisol B, Alisol C, (Alismol | Nupharamine | Acetylcholine), (Sesquiterpene | Saccharide | Pottasium salt), Vitamin

[Efficacy]
Diuretic

[Classification]
Therapeutic category of drugs in Japan > 5  Crude drugs and Chinese medicine formulations > 51  Crude drugs > 510  Crude drugs > 5100  Crude drugs
Classification of Japanese OTC drugs > Herbal preparations (not belonging to other categories) > 80 Herbal preparations (not belonging to other categories)
Risk category of Japanese OTC drugs > Second-class OTC drugs > Crude drugs > Alisma rhizome
Risk category of Japanese OTC drugs > Third-class OTC drugs > Crude drugs > Alisma rhizome
Traditional Chinese Medicine in Japan > Crude drugs > Drugs for dampness > Diuretic drugs
Crude drugs > Monocot plants > Alismataceae (water-plantain family)
Drugs listed in the Japanese Pharmacopoeia > Crude drugs

[Comment]
Alismataceae (water-plantain family) Thrumwort rhizome
Major component: Alisol
Therapeutic category: 5100
Product: D06759<JP>

[Cross-references]
PubChem: 47208410
